BioModels MODEL2006170002: Sizek2019 - PI3K_growth_CellCycle_Apoptosis (part 2 of 2)

This 89-node Boolean model of mammalian growth factor signaling can reproduce oscillations in PI3K signaling in cycling cells, and links these oscillations to the regulatory networks that drive each phase of cell cycle progression, as well as apoptosis. It builds on our previous work on modeling cell cycle progression as the interaction of two linked multi-stable switches (Deritei et al, Sci Rep 6:21957, 2016) and extends it to capture the role of Plk1 in cell cycle progression.
The resulting model reproduces the following experimentally documented cell behaviors: — cyclic PI3K/AKT1 activity in dividing cells, which remain in sync with the cell cycle — apoptosis in response to prolonged mitosis or mitotic catastrophe — four distinct, experimentally documented cell fates caused by Plk1 inhibition, depending on the timing of Plk1 loss; namely, G2 arrest, mitotic catastrophe, premature anaphase and chromosome mis-segregation leading to aneuploidy, and failure to complete cytokinesis following telophase, which can lead to genome duplication — failure of cytokinesis and accumulation of binucleate telophase cells driven by hyperactive PI3K, hyperactive Ak1, or FoxO inhibition. — the effect of a large number of knockdown / forced activation mutations
Testable predictions: — PI3K degradation in response to high PI3K activation is driven by the Neddl4 ubiquitin ligase activated by PLCγ, while its re-synthesis requires nuclear re-accumulation of FoxO3. — The degradation/re-synthesis cycle of PI3K occurs twice per division cycle, synchronized by Plk1-mediated inhibition of FoxO3 during metaphase/anaphase. — Cells in which PI3K is inhibited after the start of DNA synthesis can nevertheless pre-commit to another cell cycle in the presence of saturating growth stimulation (passing the restriction point in late metaphase), albeit at lower rates than wild-type cells. — Cell cycle defects in response to PI3K/Ak1 over-activation or FoxO knockdown are driven by a loss of Plk1 in telophase.

- CyclinA: level 1 if CyclinA_mRNA = 1 and Emi1 = 0 and Cdc25A = 0 and CyclinA = 1 and UbcH10 = 0 and pAPC = 0 and Cdh1 = 0 or CyclinA_mRNA = 1 and Emi1 = 0 and Cdc25A = 1 and pAPC = 0 and Cdh1 = 0 or CyclinA_mRNA = 1 and Emi1 = 1 and Cdc25A = 0 and CyclinA = 1 and UbcH10 = 0 and pAPC = 0 or CyclinA_mRNA = 1 and Emi1 = 1 and Cdc25A = 0 and CyclinA = 1 and UbcH10 = 1 and pAPC = 0 and Cdh1 = 0 or CyclinA_mRNA = 1 and Emi1 = 1 and Cdc25A = 1 and pAPC = 0; otherwise 0
   inputs: CyclinA_mRNA (activates), Emi1 (activates), Cdc25A (activates), CyclinA (activates), UbcH10 (inhibits), pAPC (inhibits), Cdh1 (inhibits)
- Wee1: level 1 if CyclinA = 0 and CyclinB = 0 and Replication = 0 and Casp3 = 0 and CHK1 = 1 or CyclinA = 0 and CyclinB = 0 and Replication = 1 and Casp3 = 0 or CyclinA = 0 and CyclinB = 1 and Cdk1 = 0 and Replication = 0 and Casp3 = 0 and CHK1 = 1 or CyclinA = 0 and CyclinB = 1 and Cdk1 = 0 and Replication = 1 and Casp3 = 0 or CyclinA = 1 and CyclinB = 0 and Plk1 = 0 and Replication = 0 and Casp3 = 0 and CHK1 = 1 or CyclinA = 1 and CyclinB = 0 and Plk1 = 0 and Replication = 1 and Casp3 = 0 or CyclinA = 1 and CyclinB = 0 and Plk1 = 1 and Cdk1 = 0 and Replication = 0 and Casp3 = 0 and CHK1 = 1 or CyclinA = 1 and CyclinB = 0 and Plk1 = 1 and Cdk1 = 0 and Replication = 1 and Casp3 = 0 or CyclinA = 1 and CyclinB = 0 and Plk1 = 1 and Cdk1 = 1 and Casp3 = 0 and CHK1 = 1 or CyclinA = 1 and CyclinB = 1 and Cdk1 = 0 and Replication = 0 and Casp3 = 0 and CHK1 = 1 or CyclinA = 1 and CyclinB = 1 and Cdk1 = 0 and Replication = 1 and Casp3 = 0; otherwise 0
   inputs: CyclinA (inhibits), CyclinB (inhibits), Plk1 (inhibits), Cdk1 (inhibits), Replication (activates), Casp3 (inhibits), CHK1 (activates)
- UbcH10: level 1 if CyclinA = 0 and UbcH10 = 0 and Cdh1 = 0 or CyclinA = 0 and UbcH10 = 1 and CyclinB = 0 and Cdc20 = 0 and Cdh1 = 0 or CyclinA = 0 and UbcH10 = 1 and CyclinB = 0 and Cdc20 = 1 or CyclinA = 0 and UbcH10 = 1 and CyclinB = 1 or CyclinA = 1 and UbcH10 = 0 and Cdh1 = 0 or CyclinA = 1 and UbcH10 = 1; otherwise 0
   inputs: CyclinA (activates), UbcH10 (activates), CyclinB (activates), Cdc20 (activates), Cdh1 (inhibits)
- CyclinB: level 1 if FoxO3 = 0 and FoxM1 = 1 and pAPC = 0 and Cdh1 = 0 or FoxO3 = 0 and FoxM1 = 1 and pAPC = 1 and Cdc20 = 0 and Cdh1 = 0 or FoxO3 = 1 and FoxM1 = 0 and CyclinB = 1 and pAPC = 0 and Cdh1 = 0 or FoxO3 = 1 and FoxM1 = 0 and CyclinB = 1 and pAPC = 1 and Cdc20 = 0 and Cdh1 = 0 or FoxO3 = 1 and FoxM1 = 1 and pAPC = 0 and Cdh1 = 0 or FoxO3 = 1 and FoxM1 = 1 and pAPC = 1 and Cdc20 = 0 and Cdh1 = 0; otherwise 0
   inputs: FoxO3 (activates), FoxM1 (activates), CyclinB (activates), pAPC (inhibits), Cdc20 (inhibits), Cdh1 (inhibits)
- Cdc25B: level 1 if FoxM1 = 1 and f4N_DNA = 1; otherwise 0
   inputs: FoxM1 (activates), f4N_DNA (activates)
- Plk1: level 1 if FoxM1 = 0 and Cdc25A = 0 and CyclinB = 1 and Cdk1 = 1 and Cdh1 = 0 and Plk1_H = 1 or FoxM1 = 0 and Cdc25A = 1 and CyclinA = 0 and CyclinB = 1 and Cdk1 = 1 and Cdh1 = 0 and Plk1_H = 1 or FoxM1 = 0 and Cdc25A = 1 and CyclinA = 1 and Wee1 = 0 and Cdh1 = 0 and Plk1_H = 1 or FoxM1 = 0 and Cdc25A = 1 and CyclinA = 1 and Wee1 = 1 and CyclinB = 1 and Cdk1 = 1 and Cdh1 = 0 and Plk1_H = 1 or FoxM1 = 1 and Cdc25A = 0 and CyclinB = 1 and Cdk1 = 1 and Cdh1 = 0 or FoxM1 = 1 and Cdc25A = 1 and CyclinA = 0 and CyclinB = 1 and Cdk1 = 1 and Cdh1 = 0 or FoxM1 = 1 and Cdc25A = 1 and CyclinA = 1 and Wee1 = 0 and Cdh1 = 0 or FoxM1 = 1 and Cdc25A = 1 and CyclinA = 1 and Wee1 = 1 and CyclinB = 1 and Cdk1 = 1 and Cdh1 = 0; otherwise 0
   inputs: FoxM1 (activates), Cdc25A (activates), CyclinA (activates), Wee1 (inhibits), CyclinB (activates), Cdk1 (activates), Cdh1 (inhibits), Plk1_H (activates)
- Cdc25C: level 1 if CyclinB = 0 and Cdc25B = 1 and Plk1 = 1 and f4N_DNA = 1 and CHK1 = 0 or CyclinB = 1 and Cdc25B = 0 and Plk1 = 1 and Cdk1 = 1 and f4N_DNA = 1 or CyclinB = 1 and Cdc25B = 1 and Plk1 = 1 and Cdk1 = 0 and f4N_DNA = 1 and CHK1 = 0 or CyclinB = 1 and Cdc25B = 1 and Plk1 = 1 and Cdk1 = 1 and f4N_DNA = 1; otherwise 0
   inputs: CyclinB (activates), Cdc25B (activates), Plk1 (activates), Cdk1 (activates), f4N_DNA (activates), CHK1 (inhibits)
- Cdk1: level 1 if Wee1 = 0 and CyclinB = 1 and Cdc25C = 1 and Cdk1 = 0 and CHK1 = 0 or Wee1 = 0 and CyclinB = 1 and Cdc25C = 1 and Cdk1 = 1 or Wee1 = 1 and CyclinB = 1 and Cdc25C = 1 and CHK1 = 0; otherwise 0
   inputs: Wee1 (inhibits), CyclinB (activates), Cdc25C (activates), Cdk1 (activates), CHK1 (inhibits)
- pAPC: level 1 if CyclinB = 0 and pAPC = 1 and Cdc20 = 1 or CyclinB = 1 and Plk1 = 0 and Cdk1 = 0 and pAPC = 1 and Cdc20 = 1 or CyclinB = 1 and Plk1 = 0 and Cdk1 = 1 and pAPC = 1 or CyclinB = 1 and Plk1 = 1 and Cdk1 = 0 and pAPC = 1 and Cdc20 = 1 or CyclinB = 1 and Plk1 = 1 and Cdk1 = 1; otherwise 0
   inputs: CyclinB (activates), Plk1 (activates), Cdk1 (activates), pAPC (activates), Cdc20 (activates)
- Cdc20: level 1 if Emi1 = 0 and CyclinA = 0 and CyclinB = 0 and pAPC = 1 and Cdh1 = 0 or Emi1 = 0 and CyclinA = 0 and CyclinB = 1 and Cdk1 = 0 and pAPC = 1 and Cdh1 = 0 or Emi1 = 0 and CyclinA = 0 and CyclinB = 1 and Cdk1 = 1 and pAPC = 1 and Cdh1 = 0 and Mad2 = 0 or Emi1 = 0 and CyclinA = 1 and pAPC = 1 and Cdh1 = 0 and Mad2 = 0; otherwise 0
   inputs: Emi1 (inhibits), CyclinA (inhibits), CyclinB (inhibits), Cdk1 (inhibits), pAPC (activates), Cdh1 (inhibits), Mad2 (inhibits)
- Cdh1: level 1 if Emi1 = 0 and Cdc25A = 0 and CyclinB = 0 or Emi1 = 0 and Cdc25A = 0 and CyclinB = 1 and Cdk1 = 0 or Emi1 = 0 and Cdc25A = 1 and CyclinA = 0 and CyclinB = 0 or Emi1 = 0 and Cdc25A = 1 and CyclinA = 0 and CyclinB = 1 and Cdk1 = 0 or Emi1 = 1 and CyclinA = 0 and CyclinB = 0 or Emi1 = 1 and CyclinA = 0 and CyclinB = 1 and Cdk1 = 0; otherwise 0
   inputs: Emi1 (inhibits), Cdc25A (inhibits), CyclinA (inhibits), CyclinB (inhibits), Cdk1 (inhibits)
- Replication: level 1 if E2F1 = 0 and Pre_RC = 1 and Cdc25A = 1 and CyclinA = 1 and Replication = 1 and f4N_DNA = 0 and CAD = 0 or E2F1 = 1 and CyclinE = 0 and Pre_RC = 1 and Cdc25A = 1 and CyclinA = 1 and Replication = 1 and CAD = 0 or E2F1 = 1 and CyclinE = 1 and Pre_RC = 1 and Cdc25A = 1 and CAD = 0; otherwise 0
   inputs: E2F1 (activates), CyclinE (activates), Pre_RC (activates), Cdc25A (activates), CyclinA (activates), Replication (activates), f4N_DNA (inhibits), CAD (inhibits)
- f4N_DNA: level 1 if Pre_RC = 0 and Replication = 0 and f4N_DNA = 1 and Ect2 = 0 and CAD = 0 or Pre_RC = 0 and Replication = 1 and f4N_DNA = 1 and CAD = 0 or Pre_RC = 1 and CyclinA = 0 and Replication = 0 and f4N_DNA = 1 and Ect2 = 0 and CAD = 0 or Pre_RC = 1 and CyclinA = 0 and Replication = 1 and f4N_DNA = 1 and CAD = 0 or Pre_RC = 1 and CyclinA = 1 and Replication = 0 and f4N_DNA = 1 and Ect2 = 0 and CAD = 0 or Pre_RC = 1 and CyclinA = 1 and Replication = 1 and CAD = 0; otherwise 0
   inputs: Pre_RC (activates), CyclinA (activates), Replication (activates), f4N_DNA (activates), Ect2 (inhibits), CAD (inhibits)
- U_Kinetochores: level 1 if CyclinB = 0 and Cdh1 = 0 and f4N_DNA = 1 and U_Kinetochores = 1 and A_Kinetochores = 0 or CyclinB = 1 and Cdk1 = 0 and Cdh1 = 0 and f4N_DNA = 1 and U_Kinetochores = 1 and A_Kinetochores = 0 or CyclinB = 1 and Cdk1 = 1 and Cdh1 = 0 and f4N_DNA = 1 and A_Kinetochores = 0; otherwise 0
   inputs: CyclinB (activates), Cdk1 (activates), Cdh1 (inhibits), f4N_DNA (activates), U_Kinetochores (activates), A_Kinetochores (inhibits)
- Mad2: level 1 if U_Kinetochores = 1 and A_Kinetochores = 0; otherwise 0
   inputs: U_Kinetochores (activates), A_Kinetochores (inhibits)
- A_Kinetochores: level 1 if CyclinB = 0 and pAPC = 0 and Cdh1 = 0 and f4N_DNA = 1 and A_Kinetochores = 1 or CyclinB = 0 and pAPC = 1 and Cdc20 = 0 and Cdh1 = 0 and f4N_DNA = 1 and A_Kinetochores = 1 or CyclinB = 1 and Plk1 = 0 and pAPC = 0 and Cdh1 = 0 and f4N_DNA = 1 and A_Kinetochores = 1 or CyclinB = 1 and Plk1 = 0 and pAPC = 1 and Cdc20 = 0 and Cdh1 = 0 and f4N_DNA = 1 and A_Kinetochores = 1 or CyclinB = 1 and Plk1 = 1 and Cdk1 = 0 and pAPC = 0 and Cdh1 = 0 and f4N_DNA = 1 and A_Kinetochores = 1 or CyclinB = 1 and Plk1 = 1 and Cdk1 = 0 and pAPC = 1 and Cdc20 = 0 and Cdh1 = 0 and f4N_DNA = 1 and A_Kinetochores = 1 or CyclinB = 1 and Plk1 = 1 and Cdk1 = 1 and pAPC = 0 and Cdh1 = 0 and f4N_DNA = 1 and U_Kinetochores = 0 and A_Kinetochores = 1 or CyclinB = 1 and Plk1 = 1 and Cdk1 = 1 and pAPC = 0 and Cdh1 = 0 and f4N_DNA = 1 and U_Kinetochores = 1 or CyclinB = 1 and Plk1 = 1 and Cdk1 = 1 and pAPC = 1 and Cdc20 = 0 and Cdh1 = 0 and f4N_DNA = 1 and U_Kinetochores = 0 and A_Kinetochores = 1 or CyclinB = 1 and Plk1 = 1 and Cdk1 = 1 and pAPC = 1 and Cdc20 = 0 and Cdh1 = 0 and f4N_DNA = 1 and U_Kinetochores = 1; otherwise 0
   inputs: CyclinB (activates), Plk1 (activates), Cdk1 (activates), pAPC (inhibits), Cdc20 (inhibits), Cdh1 (inhibits), f4N_DNA (activates), U_Kinetochores (activates), A_Kinetochores (activates)
- Plk1_H: level 1 if FoxO3 = 0 and FoxO1 = 0 and FoxM1 = 1 and Plk1 = 1 and Plk1_H = 1 or FoxO3 = 0 and FoxO1 = 1 and FoxM1 = 1 and Plk1 = 1 or FoxO3 = 1 and FoxM1 = 1 and Plk1 = 1; otherwise 0
   inputs: FoxO3 (activates), FoxO1 (activates), FoxM1 (activates), Plk1 (activates), Plk1_H (activates)
- Ect2: level 1 if Cdh1 = 1 and f4N_DNA = 1 and U_Kinetochores = 0 and A_Kinetochores = 0 and Plk1_H = 1; otherwise 0
   inputs: Cdh1 (activates), f4N_DNA (activates), U_Kinetochores (inhibits), A_Kinetochores (inhibits), Plk1_H (activates)
- Casp8: level 1 if Casp3 = 0 and DR4_5 = 1 or Casp3 = 1; otherwise 0
   inputs: Casp3 (activates), DR4_5 (activates)
- Casp2: level 1 if CyclinB = 0 and U_Kinetochores = 0 and Casp3 = 1 or CyclinB = 0 and U_Kinetochores = 1 and Mad2 = 0 and Casp3 = 1 or CyclinB = 0 and U_Kinetochores = 1 and Mad2 = 1 or CyclinB = 1 and Cdk1 = 0 and U_Kinetochores = 0 and Casp3 = 1 or CyclinB = 1 and Cdk1 = 0 and U_Kinetochores = 1 and Mad2 = 0 and Casp3 = 1 or CyclinB = 1 and Cdk1 = 0 and U_Kinetochores = 1 and Mad2 = 1 or CyclinB = 1 and Cdk1 = 1 and Casp3 = 1; otherwise 0
   inputs: CyclinB (inhibits), Cdk1 (inhibits), U_Kinetochores (activates), Mad2 (activates), Casp3 (activates)
- MCL_1: level 1 if AKT_B = 0 and GSK3 = 0 and CyclinB = 0 and Casp2 = 0 and Casp3 = 0 or AKT_B = 0 and GSK3 = 0 and CyclinB = 1 and Cdk1 = 0 and Casp2 = 0 and Casp3 = 0 or AKT_B = 0 and GSK3 = 0 and CyclinB = 1 and Cdk1 = 1 and U_Kinetochores = 0 and Casp2 = 0 and Casp3 = 0 or AKT_B = 1 and GSK3 = 0 and CyclinB = 0 and Casp2 = 0 and Casp3 = 0 or AKT_B = 1 and GSK3 = 0 and CyclinB = 1 and Cdk1 = 0 and Casp2 = 0 and Casp3 = 0 or AKT_B = 1 and GSK3 = 0 and CyclinB = 1 and Cdk1 = 1 and U_Kinetochores = 0 and Casp2 = 0 and Casp3 = 0 or AKT_B = 1 and GSK3 = 1 and E2F1 = 0 and CyclinB = 0 and Casp2 = 0 and Casp3 = 0 or AKT_B = 1 and GSK3 = 1 and E2F1 = 0 and CyclinB = 1 and Cdk1 = 0 and Casp2 = 0 and Casp3 = 0 or AKT_B = 1 and GSK3 = 1 and E2F1 = 0 and CyclinB = 1 and Cdk1 = 1 and U_Kinetochores = 0 and Casp2 = 0 and Casp3 = 0 or AKT_B = 1 and GSK3 = 1 and E2F1 = 1 and CyclinB = 0 and Casp2 = 0 and Casp3 = 0 and ERK = 1 or AKT_B = 1 and GSK3 = 1 and E2F1 = 1 and CyclinB = 1 and Cdk1 = 0 and Casp2 = 0 and Casp3 = 0 and ERK = 1 or AKT_B = 1 and GSK3 = 1 and E2F1 = 1 and CyclinB = 1 and Cdk1 = 1 and U_Kinetochores = 0 and Casp2 = 0 and Casp3 = 0 and ERK = 1; otherwise 0
   inputs: AKT_B (activates), GSK3 (inhibits), E2F1 (inhibits), CyclinB (inhibits), Cdk1 (inhibits), U_Kinetochores (inhibits), Casp2 (inhibits), Casp3 (inhibits), ERK (activates)
- BCLXL: level 1 if CyclinB = 0 and Plk1 = 0 and U_Kinetochores = 0 and BCL2 = 0 and BAD = 0 and Casp3 = 0 or CyclinB = 0 and Plk1 = 0 and U_Kinetochores = 0 and BCL2 = 1 and Casp3 = 0 or CyclinB = 0 and Plk1 = 0 and U_Kinetochores = 1 and MCL_1 = 1 and BCL2 = 1 and Casp3 = 0 or CyclinB = 0 and Plk1 = 1 and BCL2 = 0 and BAD = 0 and Casp3 = 0 or CyclinB = 0 and Plk1 = 1 and BCL2 = 1 and Casp3 = 0 or CyclinB = 1 and Plk1 = 0 and Cdk1 = 0 and U_Kinetochores = 0 and BCL2 = 0 and BAD = 0 and Casp3 = 0 or CyclinB = 1 and Plk1 = 0 and Cdk1 = 0 and U_Kinetochores = 0 and BCL2 = 1 and Casp3 = 0 or CyclinB = 1 and Plk1 = 0 and Cdk1 = 0 and U_Kinetochores = 1 and MCL_1 = 1 and BCL2 = 1 and Casp3 = 0 or CyclinB = 1 and Plk1 = 0 and Cdk1 = 1 and U_Kinetochores = 0 and BCL2 = 0 and BAD = 0 and Casp3 = 0 or CyclinB = 1 and Plk1 = 0 and Cdk1 = 1 and U_Kinetochores = 0 and BCL2 = 1 and Casp3 = 0 or CyclinB = 1 and Plk1 = 1 and Cdk1 = 0 and BCL2 = 0 and BAD = 0 and Casp3 = 0 or CyclinB = 1 and Plk1 = 1 and Cdk1 = 0 and BCL2 = 1 and Casp3 = 0 or CyclinB = 1 and Plk1 = 1 and Cdk1 = 1 and U_Kinetochores = 0 and BCL2 = 0 and BAD = 0 and Casp3 = 0 or CyclinB = 1 and Plk1 = 1 and Cdk1 = 1 and U_Kinetochores = 0 and BCL2 = 1 and Casp3 = 0 or CyclinB = 1 and Plk1 = 1 and Cdk1 = 1 and U_Kinetochores = 1 and MCL_1 = 1 and BCL2 = 1 and Casp3 = 0; otherwise 0
   inputs: CyclinB (inhibits), Plk1 (activates), Cdk1 (inhibits), U_Kinetochores (inhibits), MCL_1 (activates), BCL2 (activates), BAD (inhibits), Casp3 (inhibits)
- BCL2: level 1 if CyclinB = 0 and Plk1 = 0 and U_Kinetochores = 0 and BAD = 0 and BIK = 0 and BIM = 0 and Casp3 = 0 or CyclinB = 0 and Plk1 = 0 and U_Kinetochores = 1 and MCL_1 = 1 and BCLXL = 1 and BAD = 0 and BIK = 0 and BIM = 0 and Casp3 = 0 or CyclinB = 0 and Plk1 = 1 and BAD = 0 and BIK = 0 and BIM = 0 and Casp3 = 0 or CyclinB = 1 and Plk1 = 0 and U_Kinetochores = 0 and BAD = 0 and BIK = 0 and BIM = 0 and Casp3 = 0 or CyclinB = 1 and Plk1 = 0 and U_Kinetochores = 1 and MCL_1 = 1 and BCLXL = 1 and BAD = 0 and BIK = 0 and BIM = 0 and Casp3 = 0 or CyclinB = 1 and Plk1 = 1 and Cdk1 = 0 and BAD = 0 and BIK = 0 and BIM = 0 and Casp3 = 0 or CyclinB = 1 and Plk1 = 1 and Cdk1 = 1 and U_Kinetochores = 0 and BAD = 0 and BIK = 0 and BIM = 0 and Casp3 = 0 or CyclinB = 1 and Plk1 = 1 and Cdk1 = 1 and U_Kinetochores = 1 and MCL_1 = 0 and BCLXL = 1 and BAD = 0 and BIK = 0 and BIM = 0 and Casp3 = 0 or CyclinB = 1 and Plk1 = 1 and Cdk1 = 1 and U_Kinetochores = 1 and MCL_1 = 1 and BAD = 0 and BIK = 0 and BIM = 0 and Casp3 = 0; otherwise 0
   inputs: CyclinB (inhibits), Plk1 (activates), Cdk1 (inhibits), U_Kinetochores (inhibits), MCL_1 (activates), BCLXL (activates), BAD (inhibits), BIK (inhibits), BIM (inhibits), Casp3 (inhibits)
- BAD: level 1 if AKT_B = 0 and AKT_H = 0 and S6K = 0 and Casp8 = 0 and Casp3 = 0 and ERK = 0 or AKT_B = 0 and AKT_H = 0 and S6K = 0 and Casp8 = 0 and Casp3 = 1 or AKT_B = 0 and AKT_H = 0 and S6K = 0 and Casp8 = 1 or AKT_B = 0 and AKT_H = 0 and S6K = 1 and Casp8 = 0 and Casp3 = 1 or AKT_B = 0 and AKT_H = 0 and S6K = 1 and Casp8 = 1 or AKT_B = 0 and AKT_H = 1 and Casp8 = 0 and Casp3 = 1 or AKT_B = 0 and AKT_H = 1 and Casp8 = 1 and Casp3 = 0 and ERK = 0 or AKT_B = 0 and AKT_H = 1 and Casp8 = 1 and Casp3 = 1 or AKT_B = 1 and AKT_H = 0 and S6K = 0 and Casp8 = 0 and Casp3 = 1 or AKT_B = 1 and AKT_H = 0 and S6K = 0 and Casp8 = 1 or AKT_B = 1 and AKT_H = 0 and S6K = 1 and Casp8 = 0 and Casp3 = 1 or AKT_B = 1 and AKT_H = 0 and S6K = 1 and Casp8 = 1 and Casp3 = 0 and ERK = 0 or AKT_B = 1 and AKT_H = 0 and S6K = 1 and Casp8 = 1 and Casp3 = 1 or AKT_B = 1 and AKT_H = 1 and Casp3 = 1; otherwise 0
   inputs: AKT_B (inhibits), AKT_H (inhibits), S6K (inhibits), Casp8 (activates), Casp3 (activates), ERK (inhibits)
- BIK: level 1 if MCL_1 = 0 and BCLXL = 0 and BCL2 = 0; otherwise 0
   inputs: MCL_1 (inhibits), BCLXL (inhibits), BCL2 (inhibits)
- BIM: level 1 if FoxO3 = 1 and GSK3 = 1 and MCL_1 = 0 and BCLXL = 0 and BCL2 = 0 and ERK = 0; otherwise 0
   inputs: FoxO3 (activates), GSK3 (activates), MCL_1 (inhibits), BCLXL (inhibits), BCL2 (inhibits), ERK (inhibits)
- BID: level 1 if Casp8 = 0 and Casp2 = 1 and MCL_1 = 0 and BCLXL = 0 and BCL2 = 0 or Casp8 = 1; otherwise 0
   inputs: Casp8 (activates), Casp2 (activates), MCL_1 (inhibits), BCLXL (inhibits), BCL2 (inhibits)
- BAK: level 1 if MCL_1 = 0 and BCLXL = 0 and BIK = 0 and BIM = 0 and BID = 1 or MCL_1 = 0 and BCLXL = 0 and BIK = 0 and BIM = 1 or MCL_1 = 0 and BCLXL = 0 and BIK = 1 or MCL_1 = 0 and BCLXL = 1 and BID = 1 or MCL_1 = 1 and BCLXL = 0 and BID = 1 or MCL_1 = 1 and BCLXL = 1 and BCL2 = 0 and BID = 1 or MCL_1 = 1 and BCLXL = 1 and BCL2 = 1 and BIK = 0 and BIM = 1 and BID = 1 or MCL_1 = 1 and BCLXL = 1 and BCL2 = 1 and BIK = 1 and BID = 1; otherwise 0
   inputs: MCL_1 (inhibits), BCLXL (inhibits), BCL2 (inhibits), BIK (activates), BIM (activates), BID (activates)
- BAX: level 1 if MCL_1 = 0 and BCLXL = 0 and BCL2 = 0 and BIK = 0 and BIM = 0 and BID = 1 or MCL_1 = 0 and BCLXL = 0 and BCL2 = 0 and BIK = 0 and BIM = 1 or MCL_1 = 0 and BCLXL = 0 and BCL2 = 0 and BIK = 1 or MCL_1 = 0 and BCLXL = 0 and BCL2 = 1 and BIM = 1 or MCL_1 = 0 and BCLXL = 1 and BIM = 1 or MCL_1 = 1 and BCLXL = 0 and BCL2 = 0 and BIK = 0 and BIM = 0 and BID = 1 or MCL_1 = 1 and BCLXL = 0 and BCL2 = 0 and BIK = 0 and BIM = 1 or MCL_1 = 1 and BCLXL = 0 and BCL2 = 0 and BIK = 1 or MCL_1 = 1 and BCLXL = 0 and BCL2 = 1 and BIM = 1 or MCL_1 = 1 and BCLXL = 1 and BCL2 = 0 and BIM = 1 or MCL_1 = 1 and BCLXL = 1 and BCL2 = 1 and BIK = 0 and BIM = 1 and BID = 1 or MCL_1 = 1 and BCLXL = 1 and BCL2 = 1 and BIK = 1 and BIM = 1; otherwise 0
   inputs: MCL_1 (inhibits), BCLXL (inhibits), BCL2 (inhibits), BIK (activates), BIM (activates), BID (activates)
- Cyto_C: level 1 if BAK = 0 and BAX = 1 or BAK = 1; otherwise 0
   inputs: BAK (activates), BAX (activates)
- SMAC: level 1 if BAK = 0 and BAX = 1 or BAK = 1; otherwise 0
   inputs: BAK (activates), BAX (activates)
- IAPs: level 1 if AKT_H = 0 and SMAC = 0 or AKT_H = 1; otherwise 0
   inputs: AKT_H (activates), SMAC (inhibits)
- Casp9: level 1 if Cyto_C = 0 and Casp3 = 1 or Cyto_C = 1 and IAPs = 0 or Cyto_C = 1 and IAPs = 1 and Casp3 = 1; otherwise 0
   inputs: Cyto_C (activates), IAPs (inhibits), Casp3 (activates)
- Casp3: level 1 if Casp8 = 0 and IAPs = 0 and Casp9 = 0 and Casp3 = 1 or Casp8 = 0 and IAPs = 0 and Casp9 = 1 or Casp8 = 0 and IAPs = 1 and Casp9 = 1 and Casp3 = 1 or Casp8 = 1 and IAPs = 0 or Casp8 = 1 and IAPs = 1 and Casp9 = 0 and Casp3 = 1 or Casp8 = 1 and IAPs = 1 and Casp9 = 1; otherwise 0
   inputs: Casp8 (activates), IAPs (inhibits), Casp9 (activates), Casp3 (activates)
- CAD: level 1 if Casp9 = 1 and Casp3 = 1; otherwise 0
   inputs: Casp9 (activates), Casp3 (activates)
- ATR: level 1 if Replication = 1; otherwise 0
   inputs: Replication (activates)
- CHK1: level 1 if ATR = 1; otherwise 0
   inputs: ATR (activates)
- Ca2: level 1 if IP3 = 1; otherwise 0
   inputs: IP3 (activates)
- DAG: level 1 if PLCgamma = 1; otherwise 0
   inputs: PLCgamma (activates)
- DR4_5: level 1 if Trail = 1; otherwise 0
   inputs: Trail (activates)
- ERK: level 1 if BIK = 0 and MEK = 1; otherwise 0
   inputs: BIK (inhibits), MEK (activates)
- GF_High: level 1 if GF_High = 1; otherwise 0
   inputs: GF_High (activates)
- IP3: level 1 if PLCgamma = 1; otherwise 0
   inputs: PLCgamma (activates)
- MEK: level 1 if RAF = 1; otherwise 0
   inputs: RAF (activates)
- SOS: level 1 if Grb2 = 1; otherwise 0
   inputs: Grb2 (activates)
- Trail: level 1 if Trail = 1; otherwise 0
   inputs: Trail (activates)